Organism: Homo sapiens
Source: CORUM
Cell line: in vitro
Purification: electron microscopy
Reference: PMID 28437792

Subunits (5):
- CALCA (calcitonin related polypeptide alpha): Calcitonin
- GNAS (GNAS complex locus): Guanine nucleotide-binding protein G(s) subunit alpha isoforms short
- GNG2 (G protein subunit gamma 2): Guanine nucleotide-binding protein G(I)/G(S)/G(O) subunit gamma-2
- GNB1 (G protein subunit beta 1): Guanine nucleotide-binding protein G(I)/G(S)/G(T) subunit beta-1
- CALCR (calcitonin receptor): Calcitonin receptor

Complex: Calcitonin-CALCR-GNAS-GNB1-GNG2 complex
The calcitonin gene is alternatively spliced and the resulting proteins are post-translationally cleaved into several mature peptides (calcitonin, calcitonin gene-related peptide, katacalcin). The Peptide in this complex is calcitonin.
Synonyms: CALCA-CALCR-GNAS-GNB1-GNG2 complex
Functions: G protein-coupled receptor signaling pathway
Disease: The calcitonin receptor (CTR), a class B G-protein-coupled receptor, is a therapeutic target for the treatment of a range of bone diseases (PMID: 28437792).
Drugs: The calcitonin receptor (CTR), a class B GPCR, is a therapeutic target for the treatment of a range of bone diseases, with salmon calcitonin and human calcitonin approved for clinical use (PMID: 28437792).
